Organism: Homo sapiens
Source: miRTarBase
Content: experimentally tested microRNA to target interactions; genes are those of the organism named

Weak evidence from HITS-CLIP, PMID 19536157 (5):
DPYSL5, GNL3L, ISY1, PGPEP1, RBM48

Weak evidence from HITS-CLIP, PMID 22927820 (2):
SNX27, ZNF674

Weak evidence from HITS-CLIP, PMID 23313552 (77):
- FUT2 (fucosyltransferase 2 (H blood group))
- CEP104 (centrosomal protein 104)
- SIT1 (signaling threshold regulating transmembrane adaptor 1)
- DHDDS (dehydrodolichyl diphosphate synthase subunit)
- TNFRSF13C (TNF receptor superfamily member 13C)
- ZNF641 (zinc finger protein 641)
- SLC60A1 (solute carrier family 60 member 1)
- CLCC1 (chloride channel CLIC like 1)
- EVI5 (ecotropic viral integration site 5)
- FOLR1 (folate receptor alpha)
- PURB (purine rich element binding protein B)
- GOLGA3 (golgin A3)
- SYTL3 (synaptotagmin like 3)
- RAB4A (RAB4A, member RAS oncogene family)
- SNRPD3 (small nuclear ribonucleoprotein D3 polypeptide)
- STK38 (serine/threonine kinase 38)
- NDUFS5 (NADH:ubiquinone oxidoreductase subunit S5)
- MYADM (myeloid associated differentiation marker)
- SCNM1 (sodium channel modifier 1)
- PNMA2 (PNMA family member 2)
- FYTTD1 (forty-two-three domain containing 1)
- DHODH (dihydroorotate dehydrogenase (quinone))
- MIER3 (MIER family member 3)
- ZNF695 (zinc finger protein 695)
- PLLP (plasmolipin)
- FNDC3B (fibronectin type III domain containing 3B)
- TMPRSS12 (transmembrane serine protease 12)
- ASXL2 (ASXL transcriptional regulator 2)
- GARIN1A (golgi associated RAB2 interactor 1A)
- TES (testin LIM domain protein)
- CAMLG (calcium modulating ligand)
- DTD2 (D-aminoacyl-tRNA deacylase 2)
- TMEM120B (transmembrane protein 120B)
- OCRL (OCRL inositol polyphosphate-5-phosphatase)
- MED16 (mediator complex subunit 16)
- PIGR (polymeric immunoglobulin receptor)
- AGTRAP (angiotensin II receptor associated protein)
- WARS1 (tryptophanyl-tRNA synthetase 1)
- SLC1A5 (solute carrier family 1 member 5)
- QPCTL (glutaminyl-peptide cyclotransferase like)
- AGXT2 (alanine--glyoxylate aminotransferase 2)
- NUDT7 (nudix hydrolase 7)
- STK4 (serine/threonine kinase 4)
- UGGT1 (UDP-glucose glycoprotein glucosyltransferase 1)
- TFDP2 (transcription factor Dp-2)
- ZMYM1 (zinc finger MYM-type containing 1)
- C3 (complement C3)
- INMT (indolethylamine N-methyltransferase)
- CACNG8 (calcium voltage-gated channel auxiliary subunit gamma 8)
- MRNIP (MRN complex interacting protein)
- ANKRD40 (ankyrin repeat domain 40)
- GP5 (glycoprotein V platelet)
- C11orf58 (chromosome 11 open reading frame 58)
- ZNF417 (zinc finger protein 417)
- MICOS10 (mitochondrial contact site and cristae organizing system subunit 10)
- YME1L1 (YME1 like 1 ATPase)
- ZNF708 (zinc finger protein 708)
- CDH7 (cadherin 7)
- MANSC1 (MANSC domain containing 1)
- COX18 (cytochrome c oxidase assembly factor COX18)
- ATP6AP1 (ATPase H+ transporting accessory protein 1)
- KIAA1328 (KIAA1328)
- ZYG11A (zyg-11 family member A, cell cycle regulator)
- MSL2 (MSL complex subunit 2)
- RETREG2 (reticulophagy regulator family member 2)
- FBXO45 (F-box protein 45)
- ZNF749 (zinc finger protein 749)
- ZNF460 (zinc finger protein 460)
- TACO1 (translational activator of cytochrome c oxidase I)
- ATXN3 (ataxin 3)
- PJVK (pejvakin)
- RPL24 (ribosomal protein L24)
- TTC21B (tetratricopeptide repeat domain 21B)
- ADIPOQ (adiponectin, C1Q and collagen domain containing)
- CD46 (CD46 molecule)
- ZNF17 (zinc finger protein 17)
- GPBP1 (GC-rich promoter binding protein 1)

Weak evidence from HITS-CLIP, PMID 23706177 (13):
ARL8B, BRI3BP, COX6B1, EXOSC2, IKZF3, ITGA3, MAPK1IP1L, PHACTR4, PLEKHB2, PRIM2, PRXL2C, SAR1A, SLC11A2

Weak evidence from HITS-CLIP, PMID 23824327 (207):
ABI2 ACAA2 ACOX1 AFG2A AGAP9 AHR AKIP1 ANGPT4 ANKFY1 APOBEC3F AQP6 ARMH3 ARSK ATL3 ATP6V1A BCL10 BPNT1 BZW1 CAPN7 CAPZB CBY3 CCDC77 CCL22 CCNF CDC73
CDKAL1 CEP43 CEP97 CERT1 CHMP1B CHORDC1 CLEC17A CLEC7A CLSTN1 CPM CPSF2 CRCP CRIPT CRKL CSTF1 DARS1 DESI1 DNAH9 DNAJC10 DNAL1 DOCK7 DSEL DSN1 DYRK4 EBNA1BP2
EHD2 ERCC6L2 ERGIC1 EXTL3 FAHD1 FAM186A FAT3 FBXW8 FOSL2 FRRS1 GALNT10 GCNT4 GGCX GJD3 GLP2R HECTD3 HINT1 HSD17B12 IGF1 IGSF6 IL12RB2 ITGB3 KIAA1210 KIF1C KLHL21
KLHL26 KLLN LINC00598 LINC02908 LLGL1 LRIG2 LRRC47 LYSET MAPKAPK5 MARCHF6 MCF2L2 MLH1 MOB1B MOB3A MORN4 MRO MRPS16 MSANTD4 MSRB2 MTMR10 MYH9 NAV1 NCKIPSD NDUFA7 NHLRC2
NKRF NPR1 NUDT19 NUP155 OSBPL10 OSBPL2 PAQR5 PCDHA6 PCDHB11 PCNP PGAM5 PI4K2B PLD6 PLEKHA1 PLEKHH1 PMPCA POLR2J3 POLR3D POLR3K PPM1D PPM1L PPP1R16B PPTC7 PRECSIT PRICKLE1
PRRG4 PTRH2 RAB36 RAP2B RASSF9 RBBP4 RBMS2 RFTN2 RHOF RMDN1 RNF24 RPL7L1 RRAD SCD5 SCUBE3 SFT2D2 SGTB SIGLEC10 SLC10A6 SLC16A4 SLC19A3 SLC1A2 SLC25A34 SLC29A4 SLC35E2A
SLC38A7 SLFN12L SMAD9 SMTNL2 SNRPD1 SNX1 SSR1 SSR3 STRIP2 SYNJ2 TASOR TBC1D19 TESMIN THAP5 TIAL1 TIMM50 TLN1 TMEM239 TMEM91 TMPPE TMPRSS11BNL TMTC1 TNS4 TOR1AIP2 TOX4
TRAF3IP2 TRIM66 TRPM6 TRUB2 TTC39B TTC9C UBE2D4 UBE2F UBXN2B UPK3BL1 UQCRQ WASF2 WDR55 WDR75 WHAMM WIZ WWTR1 XKR4 ZDHHC20 ZKSCAN3 ZNF124 ZNF280C ZNF284 ZNF324B ZNF451
ZNF490 ZNF607 ZNF623 ZNF665 ZNF701 ZNF770 ZSCAN29

Weak evidence from HITS-CLIP, PMID 27418678 (11):
RBM43, SHISA2, MDM4, MATN3, NRIP3, MYO18A, ARL5C, YY1, GRIK2, TVP23C, SOX6

Weak evidence from HITS-CLIP, PMID 28735896 (1):
- LAD1 (ladinin 1)

Weak evidence from PAR-CLIP, PMID 20371350 (10):
SUSD1, TRIB1, FGF2, TFIP11, IGFBP5, ETV3, SLC6A9, FOXC1, GOLGA4, ZBTB37

Weak evidence from PAR-CLIP, PMID 21572407 (12):
CD3D, SEPHS1, SPTLC2, KLF17, C18orf32, TJAP1, TMEM245, KLF8, LY6G5B, C19orf47, ZFP91, TMEM33

Weak evidence from PAR-CLIP, PMID 22012620 (5):
CLOCK, CRIPTO3, DYRK2, MBOAT2, PPP1R15B

Weak evidence from PAR-CLIP, PMID 22100165 (2):
AQR, NPY4R

Weak evidence from PAR-CLIP, PMID 23446348 (33):
- ESCO2 (establishment of sister chromatid cohesion N-acetyltransferase 2)
- IRAK3 (interleukin 1 receptor associated kinase 3)
- UBXN2A (UBX domain protein 2A)
- H2AC13 (H2A clustered histone 13)
- TMEM11 (transmembrane protein 11)
- SF3B3 (splicing factor 3b subunit 3)
- SUMF2 (sulfatase modifying factor 2)
- ZNF703 (zinc finger protein 703)
- NKAP (NFKB activating protein)
- TNRC6A (trinucleotide repeat containing adaptor 6A)
- H2BC7 (H2B clustered histone 7)
- METTL14 (methyltransferase 14, N6-adenosine-methyltransferase non-catalytic subunit)
- RPP30 (ribonuclease P/MRP subunit p30)
- DUSP28 (dual specificity phosphatase 28)
- DNAH17 (dynein axonemal heavy chain 17)
- ARL5B (ARF like GTPase 5B)
- PRKAR2A (protein kinase cAMP-dependent type II regulatory subunit alpha)
- ZCCHC8 (zinc finger CCHC-type containing 8)
- SUGT1 (SGT1 assembly cochaperone of MIS12 kinetochore complex)
- SLC25A45 (solute carrier family 25 member 45)
- FBXW2 (F-box and WD repeat domain containing 2)
- ZFAND4 (zinc finger AN1-type containing 4)
- MED28 (mediator complex subunit 28)
- TMEM41B (transmembrane protein 41B)
- ALG10B (ALG10 alpha-1,2-glucosyltransferase B)
- CEP20 (centrosomal protein 20)
- ZNF70 (zinc finger protein 70)
- ADAMTS4 (ADAM metallopeptidase with thrombospondin type 1 motif 4)
- GHITM (growth hormone inducible transmembrane protein)
- FTO (FTO alpha-ketoglutarate dependent dioxygenase)
- GNG4 (G protein subunit gamma 4)
- LSG1 (large 60S subunit nuclear export GTPase 1)
- XIAP (X-linked inhibitor of apoptosis)

Weak evidence from PAR-CLIP, PMID 23592263 (34):
- ACADL (acyl-CoA dehydrogenase long chain)
- ADA2 (adenosine deaminase 2)
- BAK1 (BCL2 antagonist/killer 1)
- BAMBI (BMP and activin membrane bound inhibitor)
- CTDNEP1 (CTD nuclear envelope phosphatase 1)
- CTNND1 (catenin delta 1)
- DPM2 (dolichyl-phosphate mannosyltransferase subunit 2, regulatory)
- GIGYF1 (GRB10 interacting GYF protein 1)
- H4C14 (H4 clustered histone 14)
- H4C15 (H4 clustered histone 15)
- HAUS3 (HAUS augmin like complex subunit 3)
- HAVCR2 (hepatitis A virus cellular receptor 2)
- HNRNPUL1 (heterogeneous nuclear ribonucleoprotein U like 1)
- KLHDC8A (kelch domain containing 8A)
- LAX1 (lymphocyte transmembrane adaptor 1)
- LMBR1L (limb development membrane protein 1 like)
- MAZ (MYC associated zinc finger protein)
- MPLKIP (M-phase specific PLK1 interacting protein)
- MYH11 (myosin heavy chain 11)
- NAA25 (N-alpha-acetyltransferase 25, NatB auxiliary subunit)
- NUP43 (nucleoporin 43)
- PHAX (phosphorylated adaptor for RNA export)
- PIM3 (Pim-3 proto-oncogene, serine/threonine kinase)
- RBM8A (RNA binding motif protein 8A)
- SACK1B (scaffolding CK1 anchoring protein B)
- SERAC1 (serine active site containing 1)
- TANGO2 (transport and golgi organization 2 homolog)
- TBXA2R (thromboxane A2 receptor)
- TMEM184C (transmembrane protein 184C)
- TTLL1 (TTL family tubulin polyglutamylase complex subunit L1)
- UBE2B (ubiquitin conjugating enzyme E2 B)
- ZNF317 (zinc finger protein 317)
- ZNF557 (zinc finger protein 557)
- ZNF584 (zinc finger protein 584)

Weak evidence from PAR-CLIP, PMID 24398324 (1):
SNTN

Weak evidence from PAR-CLIP, PMID 26701625 (18):
- CSNK1D (casein kinase 1 delta)
- SMC1A (structural maintenance of chromosomes 1A)
- PPP2R1A (protein phosphatase 2 scaffold subunit Aalpha)
- HMGA1 (high mobility group AT-hook 1)
- EIF1AD (eukaryotic translation initiation factor 1A domain containing)
- ZNF587 (zinc finger protein 587)
- TCTN2 (tectonic family member 2)
- RPAP1 (RNA polymerase II associated protein 1)
- KCNK5 (potassium two pore domain channel subfamily K member 5)
- NACC1 (nucleus accumbens associated 1)
- COL1A1 (collagen type I alpha 1 chain)
- CDCP1 (CUB domain containing protein 1)
- PSME3 (proteasome activator subunit 3)
- ZNF560 (zinc finger protein 560)
- KDM2A (lysine demethylase 2A)
- CNTLN (centlein)
- SETD7 (SET domain containing 7, histone lysine methyltransferase)
- H4C5 (H4 clustered histone 5)

Weak evidence from PAR-CLIP, PMID 27292025 (40):
CD180, CGNL1, CLPB, CNBP, CRPPA, CYP51A1, DNTTIP2, FAM151B, GAPVD1, GINM1, GNAI3, HEXA, INTS13, LRRC3C, MSMO1, MYOM2, PPFIBP1, RAB5B, REEP3, RIF1, S1PR2, SERTAD1, SP140L, SRSF7, STX3,
TCF23, TMED10, TRAPPC2B, TTL, TXNDC16, TYRO3, USP6NL, WFDC8, YES1, YWHAB, ZDHHC24, ZNF329, ZNF713, ZNF790, ZSCAN22

microRNA: hsa-miR-887-5p
